A drug group

Class
* Metabolizing enzyme substrate
* DG02970  CES substrate

This drug group is CES2 substrate.
KEGG drug group DG03192

Members
* Filgotinib
* D10871  Filgotinib (USAN/INN)
* D10872  Filgotinib hydrochloride (USAN)
* D11106  Filgotinib maleate (JAN/USAN)  <JP>
* D11817  Deucravacitinib (JAN/USAN)  <JP/US>
